Caption: Proposed mechanism for fermentative iron reduction coupled with nitrogen fixation in Clostridium saccharoperbutylacetonicum. Comparative transcriptomic profiles of key genes involved in glucose fermentation (violet), iron reduction (orange), and nitrogen fixation (blue) in cultures with versus without Fe(III) plaque were shown. Data are presented as mean ± standard deviation for three biologically independent replicates. Statistical significance was determined by a two-tailed Student’s t-test (*P < .05, **P < .01, ***P < .001). Iron(III) reduction drives the NAD+ regeneration. It shifts the metabolic balance from solventogenesis toward the more energy-efficient acidogenic pathway, increasing ATP and reducing power (NADH/NADPH) to support nitrogen fixation. CM, cell membrane; CW, cell wall; fix, electron bifurcation complex (oxidizes NAD(P)H to generate reduced ferredoxin (Fdred) or flavodoxin (Fldred)); Nif, nitrogenase complex; Nuo/Ndh, proton-translocating NADH: Quinone oxidoreductase; Rnf, proton-translocating ferredoxin: NAD+ oxidoreductase (uses reverse electron transport to drive ferredoxin reduction); ApbE, flavinyl transferase; RF, riboflavin; FMN, flavin mononucleotide; NosR, electron delivery protein containing FMN-binding domains. The proposed electron transfer pathway initiates with NADH oxidation by Nuo/Ndh, reducing quinone. Reduced quinone subsequently reduces NosR, a protein flavinylated by ApbE. Electrons are then channeled from NosR to riboflavin, culminating in iron plaque reduction
Paper: Iron plaques as terminal electron acceptors optimize clostridial fermentation and nitrogen fixation in rice rhizospheres. Ji Zhan, et al. ISME J. 2026 Jan;20(1). PMC13134045, F5
Pathway figure: Proposed mechanism for fermentative iron reduction coupled with nitrogen fixation in Clostridium saccharoperbutylacetonicum
